Occurrence, Cystic dilatation (renal tubule) leads to Decreased, Renal plasma flow
Key event relationship 822, AOP-Wiki
Upstream event: Occurrence, Cystic dilatation (renal tubule)
Downstream event: Decreased, Renal plasma flow

Taxa (evidence): Sprague-Dawley, human

Part of:
- Kidney dysfunction by decreased thyroid hormone (AOP 128)